Pathway figure: Regulatory mechanisms and potential medical applications of HNF1A-AS1 in cancers
Paper: Regulatory mechanisms and potential medical applications of HNF1A-AS1 in cancers. Yang Zhang, et al. Am J Transl Res. 2022;14(6):4154-4168. PMC9274608, F2
Automatic matches of the figure's words to Homo sapiens gene names (unchecked): HNF1A-AS1, CTNNB1, PBX3, OTX1

Caption: HNF1A-AS1 promotes colorectal cancer cell migration, invasion, and proliferation. In colorectal cancer, HNF1A-AS1 enhances cell proliferation, invasion, and migration by repressing miR-34a/SIRT1/p53 signaling and activating the Wnt/β-catenin signaling pathway; interacting with PBX3 and increasing OTX1 to activate the ERK/MAPK pathway; or sponging miR-124 and upregulating MYO6.
